PLCB2
Organism: Homo sapiens
Identifier: Q00722
Protein name: 1-phosphatidylinositol 4,5-bisphosphate phosphodiesterase beta-2

Regulation collected from pathway and interaction resources:
- GNA11 (Guanine nucleotide-binding protein subunit alpha-11) activates PLCB2 [KEGG-MEDICUS, SPIKE, Wang; PMID 1333052, 3017978]
- MAP2K3 (Dual specificity mitogen-activated protein kinase kinase 3) acts on PLCB2 [HPRD, InnateDB, Lit-BM-17, PhosphoPoint, SPIKE; PMID 12054652, 16189514]
- MAP2K6 (Dual specificity mitogen-activated protein kinase kinase 6) acts on PLCB2 [HPRD, InnateDB, PhosphoPoint, SPIKE; PMID 12054652, 16189514]
- GNAQ (Guanine nucleotide-binding protein G(q) subunit alpha) activates PLCB2 [HPRD, KEGG-MEDICUS, Wang; PMID 11753430]
- GNB1 (Guanine nucleotide-binding protein G(I)/G(S)/G(T) subunit beta-1) activates PLCB2 [SIGNOR, Wang; PMID 1465133]
- GNB1+GNG2 complex activates PLCB2 [SIGNOR; PMID 23994464]
- MYC (Myc proto-oncogene protein) inhibits PLCB2 [SPIKE; PMID 17093053]
- RAC1 (Ras-related C3 botulinum toxin substrate 1) activates PLCB2 [DIP, HINT, Wang; PMID 17115053]
- TRPM7 (Transient receptor potential cation channel subfamily M member 7) acts on PLCB2 [HPRD, Lit-BM-17, PhosphoPoint; PMID 11941371]
- Signalling regulators without a cited paper, each activates PLCB2: GNA14, GNA15 [KEGG-MEDICUS, Wang]; GNAI1, GNAI2, GNAI3, GNAO1, GNB2, GNB3, GNB4, GNB5, GNG10, GNG11, GNG12, GNG13, GNG2, GNG3, GNG4, GNG5, GNG7, GNG8, GNGT1, GNGT2, S1PR1, TGM2 [Wang]

Intercellular roles and location: extracellular, intracellular, receptor